Slc22a21, solute carrier family 22 (organic cation transporter), member 21 (Mus musculus)

Lipid-related gene in the LIPID MAPS Proteome Database (LMP003983). Gene ID 56517. UniProt Q9WTN6.

Synonyms: Octn3; Slc22a9
Map Location: 11 B1.3 11
GO function: carnitine transmembrane transporter activity (IDA)
GO process: carnitine transmembrane transport (IDA); carnitine transport (IDA)
GO component: integral component of membrane (IEA); peroxisome (IDA)
Domains: General substrate transporter; Major facilitator superfamily domain; Organic cation transport protein; Sugar transporter, conserved site